VPS72 (vacuolar protein sorting 72 homolog (S. cerevisiae))
Signalling relations curated in SPIKE. Organism: Homo sapiens.

- Member of: NuA4 (complex); SRCAP-(SWR-C) (complex)
- Upstream: ATM regulates (effect not stated) VPS72 by phosphorylation [Matsuoka 2007, PMID 17525332]
- Interacts with: EPC2 (Y2H) [PMID 17145710]; ZNHIT1 (Y2H) [PMID 17145710]; YEATS4 (Y2H) [PMID 17145710]; CALCOCO2 (Y2H) [PMID 16189514, 17145710]; ACTL6A (Y2H) [PMID 17145710]; DMAP1 (Y2H) [PMID 17145710]; EWSR1 (IP) [PMID 16189514, 16713569]; RUVBL1 (Y2H) [PMID 15647280, 17145710]; MDFI (IP) [PMID 16189514, 16713569]; ACTR6 (Y2H) [PMID 17145710]; EPC1 (Y2H) [PMID 17145710]; EAF1 (Y2H) [PMID 17145710]; CCDC85B (Y2H) [PMID 16189514]; MORF4L2 (Y2H) [PMID 17145710]; RUVBL2 (Y2H) [PMID 17145710]; MRGBP (Y2H) [PMID 17145710]; ING3 (Y2H) [PMID 17145710]